Reaction: D-glucono-1,5-lactone lactonohydrolase
KEGG reaction R01519

Equation:
D-Glucono-1,5-lactone + H2O <=> D-Gluconic acid

Compounds:
* H2O (C00001, H2O)
* D-Glucono-1,5-lactone (C00198, C6H10O6)
* D-Gluconic acid (C00257, C6H12O7)

Substrate-product pairs:
* D-Glucono-1,5-lactone / D-Gluconic acid (RC00537)

Pathways:
* Pentose phosphate pathway (map00030)
* Metabolic pathways (map01100)
* Biosynthesis of secondary metabolites (map01110)
* Microbial metabolism in diverse environments (map01120)
* Carbon metabolism (map01200)

Enzymes:
* gluconolactonase (EC 3.1.1.17)

Orthologs:
* gluconolactonase (gnl, RGN, K01053): human RGN

Cross-references:
* RHEA: 10443
